MNXR205434: reaction in the MetaNetX namespace

Reaction: (S)-carnitine [side 1] + 10Z,13Z,16Z,19Z-Docosatetraenoylcarnitine [side 2] = (S)-carnitine [side 2] + 10Z,13Z,16Z,19Z-Docosatetraenoylcarnitine [side 1]
Mass and charge balanced. Transport between compartments.
Compounds:
- (S)-carnitine (MNXM1105736; chebi:11060), C7H15NO3, charge 0, SMILES C[N+](C)(C)C[C@@H](O)CC(=O)[O-]
- 10Z,13Z,16Z,19Z-Docosatetraenoylcarnitine (MNXM1560473; vmhM:M00261), C29H49NO4, charge 0, SMILES CCC=CCC=CCC=CCC=CCCCCCCCCC(=O)OC(CC(=O)[O-])C[N+](C)(C)C

The same reaction in each source database:
- VMH HMR_2740: L-Carnitine [mitochondrion] + 10Z,13Z,16Z,19Z-Docosatetraenoylcarnitine [cytosol] => L-Carnitine [cytosol] + 10Z,13Z,16Z,19Z-Docosatetraenoylcarnitine [mitochondrion]
- VMH HMR_2875: L-Carnitine [endoplasmic reticulum] + 10Z,13Z,16Z,19Z-Docosatetraenoylcarnitine [cytosol] => L-Carnitine [cytosol] + 10Z,13Z,16Z,19Z-Docosatetraenoylcarnitine [endoplasmic reticulum]
